COL9A2
Organism: Homo sapiens
Protein name: Collagen alpha-2(IX) chain

Receptors in cell-cell communication lists:
- MAG (Myelin-associated glycoprotein): listed by Baccin 2019 (via LIANA), CellTalkDB, Cellinker (via LIANA), EMBRACE (via LIANA), LIANA consensus, LRdb, NicheNet v2, OmniPath ligrecextra, Ramilowski 2015, connectomeDB2020, iTALK; secreted ligand; literature supported; PMID 26198319, 32196115, 2446864
- ITGA10+ITGB1: listed by CellChatDB (via LIANA), CellChatDB v2, CellPhoneDB (via LIANA), ICELLNET (via LIANA), LIANA consensus, OmniPath ligrecextra; COLLAGEN signalling; ecm-receptor; KEGG: hsa04512; PMID 15147720, 21421911, 16988024, 26857815
- ITGA11+ITGB1: listed by CellChatDB (via LIANA), CellChatDB v2, CellPhoneDB (via LIANA), ICELLNET (via LIANA), LIANA consensus, OmniPath ligrecextra; COLLAGEN signalling; ecm-receptor; KEGG: hsa04512; PMID 15147720, 21421911, 16988024, 26857815
- ITGA2+ITGB1: listed by CellChatDB (via LIANA), CellChatDB v2, CellPhoneDB (via LIANA), ICELLNET (via LIANA), LIANA consensus, OmniPath ligrecextra; COLLAGEN signalling; ecm-receptor; KEGG: hsa04512; PMID 15147720, 21421911, 16988024, 26857815
- ITGA1+ITGB1: listed by CellChatDB (via LIANA), CellChatDB v2, CellPhoneDB (via LIANA), ICELLNET (via LIANA), LIANA consensus; COLLAGEN signalling; ecm-receptor; KEGG: hsa04512
- CD44 (CD44 antigen): listed by CellChatDB (via LIANA), CellChatDB v2, LIANA consensus, OmniPath ligrecextra; COLLAGEN signalling; ecm-receptor; KEGG: hsa04512
- GP6 (Platelet glycoprotein VI): listed by CellChatDB (via LIANA), CellChatDB v2, LIANA consensus, OmniPath ligrecextra; COLLAGEN signalling; ecm-receptor; KEGG: hsa04512
- ITGA3+ITGB1: listed by CellChatDB (via LIANA), CellChatDB v2, LIANA consensus, OmniPath ligrecextra; COLLAGEN signalling; ecm-receptor; KEGG: hsa04512
- ITGA9+ITGB1: listed by CellChatDB (via LIANA), CellChatDB v2, LIANA consensus, OmniPath ligrecextra; COLLAGEN signalling; ecm-receptor; KEGG: hsa04512
- ITGAV+ITGB8: listed by CellChatDB (via LIANA), CellChatDB v2, LIANA consensus, OmniPath ligrecextra; COLLAGEN signalling; ecm-receptor; KEGG: hsa04512
- ITGB1 (Integrin beta-1): listed by CellTalkDB, LRdb, NicheNet v2, OmniPath ligrecextra; PMID 32196115
- SDC1 (Syndecan-1): listed by CellChatDB (via LIANA), CellChatDB v2, LIANA consensus, OmniPath ligrecextra; COLLAGEN signalling; ecm-receptor; KEGG: hsa04512
- SDC4 (Syndecan-4): listed by CellChatDB (via LIANA), CellChatDB v2, OmniPath ligrecextra; COLLAGEN signalling; ecm-receptor; KEGG: hsa04512
- ITGB1+ITGA1: listed by CellPhoneDB v5, ICELLNET v2; Adhesion by Collagen/Integrin; adhesion-adhesion; ECM interaction: COL; PMID 15147720, 26857815, 16988024, 21421911
- ITGB1+ITGA10: listed by CellPhoneDB v5, ICELLNET v2; Adhesion by Collagen/Integrin; adhesion-adhesion; ECM interaction: COL; PMID 15147720, 26857815, 16988024, 21421911
- ITGB1+ITGA11: listed by CellPhoneDB v5, ICELLNET v2; Adhesion by Collagen/Integrin; adhesion-adhesion; ECM interaction: COL; PMID 15147720, 26857815, 16988024, 21421911
- ITGB1+ITGA2: listed by CellPhoneDB v5, ICELLNET v2; Adhesion by Collagen/Integrin; adhesion-adhesion; ECM interaction: COL; PMID 15147720, 26857815, 16988024, 21421911
- ITGA1 (Integrin alpha-1): listed by NicheNet v2
- ITGA10 (Integrin alpha-10): listed by NicheNet v2
- ITGA11 (Integrin alpha-11): listed by NicheNet v2
- ITGA2 (Integrin alpha-2): listed by NicheNet v2